Organism: Homo sapiens

Regulation collected from pathway and interaction resources:
- Transcription factors without a cited paper, each induces transcription of [this gene product]: CTCF [HOCOMOCO, JASPAR, ORegAnno, PAZAR, DoRothEA confidence A]

Intercellular roles and location: intracellular

Target: CT45A5
Identifier: P0DMU8
Protein name: Cancer/testis antigen family 45 member A5